L-proline biosynthesis in Dechloromonas aromatica (strain RCB)

Class: Amino-acid biosynthesis

Sub-pathway: L-glutamate 5-semialdehyde from L-glutamate
Step 1 of 2: Glutamate 5-kinase, gene proB (Daro_3473), UniProt Q47AC9, EC 2.7.2.11
  L-glutamate + ATP = L-glutamyl 5-phosphate + ADP [RHEA:14877]
  Location: Cytoplasm
  Evidence for the pathway: by sequence model
Step 2 of 2: Gamma-glutamyl phosphate reductase, gene proA (Daro_0540), UniProt Q47IN4, EC 1.2.1.41
  L-glutamate 5-semialdehyde + phosphate + NADP(+) = L-glutamyl 5-phosphate + NADPH + H(+) [RHEA:19541]
  Location: Cytoplasm
  Evidence for the pathway: by sequence model
